Dapk1 (MGI:MGI:1916885)
GO-CAM causal activity model. Organism: Mus musculus.

Annotated activities:
- Dapk1 acts causally upstream of or within extrinsic apoptotic signaling pathway via death domain receptors [PMID 20053891]
- Dapk1 acts causally upstream of or within negative regulation of extrinsic apoptotic signaling pathway via death domain receptors [PMID 11485996]
- Dapk1 acts causally upstream of or within apoptotic process [GO_REF:0000008]
- Dapk1 has protein binding; input Itprip [PMID 20053891]
- Dapk1 has protein kinase activity [GO_REF:0000008]
Other statements:
- Dapk1 (located in cytoplasm) [PMID 15010850]